Pathway figure: Immunoceptive inference: why are psychiatric disorders and immune responses intertwined?
Paper: Immunoceptive inference: why are psychiatric disorders and immune responses intertwined?. Anjali Bhat, et al. Biol Philos. 2021;36(3):27. PMC8085803, F2
Text mining of the figure suggests these Homo sapiens genes: CRH, IFNG, TNF
Text mining of the figure suggests these Mus musculus genes: Crh, Ifng, Tnf

Caption: Neuroendocrine regulation of immunity via the Hypothalamic–Pituitary–Adrenal axis. In this graphic, we show the predicted pathogen concentration signalled by IFNγ derived from Th1-lymphocytes. This is subtracted from the complement pathway activation (playing the role of sensory data) detected by macrophages to give a prediction error (εy) represented by the IL-12 levels released by macrophages. Intuitively, the presence of unanticipated pathogens prompts an increase in macrophage activation. This prediction error may be resolved in two ways. The first is to decrease the amount of pathogen through phagocytosis and oxidative killing. The second is to increase the Th1 response (μx) to update predictions (IFNγ) so that they are consistent with the presence of pathogen. The degree to which the Th1 response is increased depends upon two things. The first is prior beliefs about the amount of pathogen expected. Deviation from this prior is indicated by the prediction error (εx), which may be intrinsic to T-cell populations. The second is the precision or inverse variance associated with the predicted pathogen concentration. If the variance is assumed to be very high, the effect of the prediction error (εy) on the expectation (μx) is attenuated. Here, we have assumed the expected variance is a function of some variable v whose expectation (μv) is signalled by cortisol from the adrenal cortex. This means that, when cortisol is high, the Th1 response to macrophage-derived cytokines is more limited. To update beliefs about variance, we can penalise deviations from a prior value as before (εv), but the prediction error from y has to be handled more carefully. As variance is a second order statistic (the expectation of a squared quantity), we need to square the prediction error (as shown in the hypothalamus) and compare this to the current estimate of the variance. These (respectively) account for the cytokines released by macrophages and detected by the hypothalamus, and for the negative feedback from the adrenal cortex to the anterior pituitary—shown as the point at which the square prediction error and variance are compared (with ξv representing their ratio)
